GPN3: innate immunity interactions
Curated in InnateDB. Organism: Homo sapiens.

- EGR1 interacts with GPN3 (physical association; GPN3 dna). chromatin immunoprecipitation array, prostate cancer cell line, PMID 19032775